Tetrahydrofolate interconversion in Pongo abelii (Sumatran orangutan) (Pongo pygmaeus abelii)

Class: One-carbon metabolism

Member: C-1-tetrahydrofolate synthase, cytoplasmic, gene MTHFD1, UniProt Q5R8P0, EC 1.5.1.5, 3.5.4.9, 6.3.4.3
  (6R)-5,10-methylene-5,6,7,8-tetrahydrofolate + NADP(+) = (6R)-5,10-methenyltetrahydrofolate + NADPH [RHEA:22812]
  (6R)-5,10-methenyltetrahydrofolate + H2O = (6R)-10-formyltetrahydrofolate + H(+) [RHEA:23700]
  (6S)-5,6,7,8-tetrahydrofolate + formate + ATP = (6R)-10-formyltetrahydrofolate + ADP + phosphate [RHEA:20221]
  Location: Cytoplasm
  Evidence for the pathway: by similarity
Member: Serine hydroxymethyltransferase, cytosolic, gene SHMT1, UniProt Q5RFK5, EC 2.1.2.1
  (6R)-5,10-methylene-5,6,7,8-tetrahydrofolate + glycine + H2O <=> (6S)-5,6,7,8-tetrahydrofolate + L-serine [RHEA:15481]
  L-allo-threonine => acetaldehyde + glycine [RHEA:26209]
  L-threonine => acetaldehyde + glycine [RHEA:19625]
  (3S)-3-hydroxy-N(6),N(6),N(6)-trimethyl-L-lysine => 4-(trimethylamino)butanal + glycine [RHEA:79695]
  L-threo-3-phenylserine => benzaldehyde + glycine [RHEA:21712]
  (6R)-5,10-methenyltetrahydrofolate + H2O => (6S)-5-formyl-5,6,7,8-tetrahydrofolate + H(+) [RHEA:34767]
  Cofactors: pyridoxal 5'-phosphate
  Location: Cytoplasm. Nucleus
  Function: Pyridoxal phosphate (PLP)-dependent enzyme that catalyzes the reversible conversion of serine and tetrahydrofolate (THF) to glycine and 5,10-methylene THF, serving as a critical component of the folate cycle and facilitating one-carbon biosynthetic reactions essential for methionine, purine, and pyrimidine synthesis (By similarity). While its central activity involves serine cleavage, the detailed catalytic mechanisms remain under study, including both retro-aldol cleavage of the PLP-serine C(alpha)-C(beta) bond followed by formaldehyde condensation with THF, and alternative nucleophilic displacement mechanisms of the C(alpha) atom of PLP-serine aldimine involving THF's N5 atom (By similarity). Also catalyzes the cleavage of various 3-hydroxy amino acids, such as L-allo-threonine, L-threonine and 3-phenylserine, forming glycine and the corresponding aldehyde through a retro-aldol process; additionally, it catalyzes the formation of 5-formyltetrahydrofolate from 5,10-methenyltetrahydrofolate. Also functions as a hydroxytrimethyllysine aldolase (HTMLA) catalyzing the second step of the carnitine biosynthesis pathway and exhibits substrate preference with the erythro (S,S) configuration, and more efficiency with L-allo-threonine (By similarity). In the nucleus, first functions as a lamin-binding scaffold protein that is essential for assembling the de novo thymidylate synthesis complex by co-localizing DHFR and TYMS with the nuclear lamina and anchoring the complex to DNA replication sites. Subsequently, provides one-carbon substrates, specifically (6R)-5,10-methylene-5,6,7,8-tetrahydrofolate, in situ for de novo dTMP synthesis to sustain DNA replication and repair during cell proliferation. Importantly, possesses RNA-binding capability, forming complexes that selectively regulate SHMT2 mRNA translation and dynamically modulate cytosolic and mitochondrial serine and glycine concentrations, thus influencing cellular metabolic status (By similarity).
  Evidence for the pathway: by similarity
